Simplified representation of porphyrin tetrapyrrole biosynthesis and metabolic pathways in Rhodobacter capsulatus relevant to the carbon substrates (enclosed in dashed boxes) used for growth of cultures in this work
Porphyrin Excretion Resulting From Mutation of a Gene Encoding a Class I Fructose 1,6-Bisphosphate Aldolase in Rhodobacter capsulatus. Hao Ding, et al. Front Microbiol. 2019;10:301. PMC6395792, FIGURE 1

Simplified representation of porphyrin tetrapyrrole biosynthesis and metabolic pathways in Rhodobacter capsulatus relevant to the carbon substrates (enclosed in dashed boxes) used for growth of cultures in this work. Fructose is taken up by a phosphotransferase system, enters the cell as fructose-1-phosphate, and is catabolized to pyruvate through an Embden-Meyerhof-Parnas series of reactions (FBA, fructose bisphosphate aldolase). Glucose appears to be phosphorylated by glucokinase after entry into the cell, and glucose-6-phosphate is catabolized to pyruvate through an Entner–Doudoroff pathway. Fructose bisphosphate and glucose-6-phosphate can be interconverted through the sequential action of fructose 1–6 diphosphatase and phosphoglucose isomerase. Relationships between organic and amino acids are as shown. HemN2, the anaerobic coproporphyrinogen III oxidase encoded by rcc02494. The number of arrows in pathways may not necessarily correspond to the number of enzymatic reactions separating the substances shown (; ; ,; ; ; ; ; ; ).
